Reaction: a limulus clotting factor B (MNXM12113) + H2O (WATER) = an activated factor B (MNXM15669) + C-terminal proteinogenic amino-acid residue (MNXM729060)
Not balanced or not checked.

The same reaction in each source database:
- MetaCyc: a limulus clotting factor B + H2O => an activated factor B + a peptide

Names: limulus clotting factor C
EC numbers: 3.4.21.84 (limulus clotting factor C)
Source identifiers: MetaCyc 3.4.21.84-RXN
MetaNetX MNXR115499
